Possible Homo sapiens genes, matched automatically to the figure's text: EDA, PDC, AIP

Caption: Graphical representation of E. coli RL3019, T. saccharolyticum M1442, and Z. mobilis ZM4 fermentation pathway. Note that T. saccharolyticum does not have the FNORP reaction. However, the reactions involved in that specific location have stoichiometry similar to canonical FNORP (49). Blue capitalized text represents reactions, red text indicates cofactors, and black text represents metabolites. The abbreviations used are defined in “Enzymes and metabolites.”
Paper: Metabolic imbalance limits fermentation in microbes engineered for high-titer ethanol production. Bishal Dev Sharma, et al. mSystems. 2026 Apr;11(4). PMC13098246, F5
Pathway figure: Graphical representation of E
